Air Pollutants (part 21 of 49)
Mus musculus, Comparative Toxicogenomics Database, MeSH D000393

- TLR4 protein affects the reaction [[Lipopolysaccharides affects the susceptibility to [Air Pollutants results in increased abundance of Particulate Matter]] which results in increased expression of IL1B protein] (PMID 37062408)
- [Air Pollutants results in increased abundance of [Ozone co-treated with Soot]] which results in increased expression of IL1R2 mRNA (PMID 34911549)
- [Air Pollutants results in increased abundance of Soot] which results in increased expression of IL1R2 mRNA (PMID 34911549)
- [Air Pollutants results in increased abundance of Ozone] which results in decreased expression of IL1RAP mRNA (PMID 27106289)
- [Air Pollutants results in increased abundance of [Ozone co-treated with Soot]] which results in decreased expression of IL1RL1 mRNA (PMID 34911549)
- [Air Pollutants results in increased abundance of Particulate Matter] which results in increased expression of IL1RL1 mRNA (PMID 30682754)
- [Air Pollutants results in increased abundance of [Ozone co-treated with Soot]] which results in increased expression of IL1RL2 mRNA (PMID 34911549)
- [Air Pollutants results in increased abundance of Ozone] which results in increased expression of IL1RL2 mRNA (PMID 34911549)
- [Air Pollutants results in increased abundance of [Ozone co-treated with Soot]] which results in increased expression of IL1RN mRNA (PMID 34911549)
- [Air Pollutants results in increased abundance of Ozone] which results in increased expression of IL1RN mRNA (PMID 27106289, 34911549)
- [Air Pollutants results in increased abundance of Particulate Matter] which results in increased expression of IL1RN mRNA (PMID 36008994)
- [Air Pollutants results in increased abundance of Particulate Matter] which results in decreased expression of IL2 protein (PMID 32579111)
- [Air Pollutants results in increased abundance of Ozone] which results in increased expression of IL21 mRNA (PMID 27106289)
- [MBL1 co-treated with MBL2] promotes the reaction [[Air Pollutants results in increased abundance of Ozone] which results in increased expression of IL21 mRNA] (PMID 27106289)
- [Air Pollutants results in increased abundance of Particulate Matter] which results in increased expression of IL22 mRNA (PMID 20932730, 32846909)
- [Air Pollutants results in increased abundance of Ozone] which results in increased expression of IL22RA2 mRNA (PMID 27106289)
- [MBL1 co-treated with MBL2] promotes the reaction [[Air Pollutants results in increased abundance of Ozone] which results in increased expression of IL22RA2 mRNA] (PMID 27106289)
- [Air Pollutants results in increased abundance of Ozone] which results in increased expression of IL23A mRNA (PMID 24823369)
- [Air Pollutants results in increased abundance of Particulate Matter] which results in increased expression of IL23A mRNA (PMID 36008994)
- [Air Pollutants results in increased abundance of [Ozone co-treated with Soot]] which results in increased expression of IL24 mRNA (PMID 34911549)
- [Air Pollutants results in increased abundance of Ozone] which results in increased expression of IL24 mRNA (PMID 34911549)
- [Air Pollutants results in increased abundance of Particulate Matter] which results in increased expression of IL27 mRNA (PMID 36008994)
- [Air Pollutants results in increased abundance of [Ozone co-treated with Soot]] which results in decreased expression of IL2RB mRNA (PMID 34911549)
- [Air Pollutants results in increased abundance of [Ozone co-treated with Soot]] which results in decreased expression of IL2RG mRNA (PMID 34911549)
- [Air Pollutants results in increased abundance of Ozone] which results in decreased expression of IL2RG mRNA (PMID 34911549)
- [Air Pollutants results in increased abundance of [Ozone co-treated with Soot]] which results in increased expression of IL33 mRNA (PMID 34911549)
- [Air Pollutants results in increased abundance of Ozone] which results in increased expression of IL33 mRNA (PMID 34911549)
- [[Air Pollutants results in increased abundance of Particulate Matter] results in increased abundance of [Polycyclic Aromatic Hydrocarbons co-treated with Endotoxins]] which results in increased expression of IL33 protein (PMID 35527008)
- [Air Pollutants results in increased abundance of Soot] which results in increased expression of IL33 mRNA (PMID 34911549)
- ethyl 6-(N-(2-chloro-4-fluorophenyl)sulfamoyl)cyclohex-1-ene-1-carboxylate inhibits the reaction [[[Air Pollutants results in increased abundance of Particulate Matter] which results in increased abundance of Polycyclic Aromatic Hydrocarbons] which results in increased expression of IL33 mRNA] (PMID 35527008)
- TLR4 gene mutant form inhibits the reaction [[[Air Pollutants results in increased abundance of Particulate Matter] which results in increased abundance of Polycyclic Aromatic Hydrocarbons] which results in increased expression of IL33 mRNA] (PMID 35527008)
- [Air Pollutants results in increased abundance of Ozone] which results in decreased expression of IL34 mRNA (PMID 34911549)
- [[Air Pollutants results in increased abundance of Particulate Matter] which co-treated with Ovalbumin] results in increased expression of IL36A mRNA (PMID 32846909)
- [Air Pollutants results in increased abundance of Particulate Matter] which results in increased expression of IL36A mRNA (PMID 32846909)
- [Air Pollutants results in increased abundance of Soot] which results in increased expression of IL36G mRNA (PMID 34911549)
- [Air Pollutants results in increased abundance of [Carbon Monoxide co-treated with Nitrogen Oxides co-treated with Sulfur Dioxide]] which results in increased expression of IL4 protein (PMID 29621558)
- [Air Pollutants results in increased abundance of Particulate Matter] which results in decreased secretion of IL4 protein (PMID 24886175)
- [Air Pollutants results in increased abundance of Particulate Matter] which results in increased expression of IL4 protein (PMID 29621558)
- [Air Pollutants results in increased abundance of [Ozone co-treated with Soot]] which results in increased expression of IL4RA mRNA (PMID 34911549)
- [Air Pollutants results in increased abundance of Ozone] which results in increased expression of IL4RA mRNA (PMID 34911549)
- [Air Pollutants results in increased abundance of Ozone] promotes the reaction [Ovalbumin results in increased expression of IL5 protein] (PMID 23747851)
- [Air Pollutants results in increased abundance of Ozone] which results in increased expression of IL5 mRNA (PMID 26203683, 27106289)
- [Air Pollutants results in increased abundance of [Ozone co-treated with Soot]] which results in increased expression of IL6 mRNA (PMID 34911549)
- [Air Pollutants results in increased abundance of [Ozone co-treated with Soot]] which results in increased expression of IL6 protein (PMID 34911549)
- [Air Pollutants results in increased abundance of Ozone] which affects the expression of IL6 protein (PMID 22066571)
- [Air Pollutants results in increased abundance of Ozone] which results in increased expression of IL6 mRNA (PMID 26203683, 27106289, 34911549)
- [Air Pollutants results in increased abundance of Ozone] which results in increased expression of IL6 protein (PMID 22474022, 23019345, 25010831)
- [Air Pollutants results in increased abundance of Particulate Matter] affects the reaction [PRKAA2 protein affects the expression of IL6 mRNA] (PMID 29753072)
- [Air Pollutants results in increased abundance of Particulate Matter] promotes the reaction [Lipopolysaccharides results in increased expression of IL6 protein] (PMID 35098763)
- [Air Pollutants results in increased abundance of Particulate Matter] which results in increased expression of and results in increased secretion of IL6 protein (PMID 30682754)
- [Air Pollutants results in increased abundance of Particulate Matter] which results in increased expression of IL6 mRNA (PMID 20932730, 24886175, 29753072)
- [Air Pollutants results in increased abundance of Particulate Matter] which results in increased expression of IL6 protein (PMID 29753072, 32569800, 35098763)
- [Air Pollutants results in increased abundance of Soot] which results in increased expression of IL6 mRNA (PMID 34911549)
- IL6 promotes the reaction [[Air Pollutants results in increased abundance of Ozone] which results in increased expression of SAA3 mRNA] (PMID 24381131)
- N-(3,5-bis(trifluoromethyl)phenyl)-5-chloro-2-hydroxybenzamide inhibits the reaction [[Air Pollutants results in increased abundance of Particulate Matter] which results in increased expression of IL6 mRNA] (PMID 25358444)
- NFE2L2 protein affects the reaction [[Air Pollutants results in increased abundance of Particulate Matter] which results in increased expression of IL6 mRNA] (PMID 32579111)
- Polyphenols inhibits the reaction [[Air Pollutants results in increased abundance of Particulate Matter] which results in increased expression of IL6 mRNA] (PMID 20932730)
- PRDX1 promotes the reaction [[Air Pollutants results in increased abundance of Ozone] which results in increased expression of IL6 protein] (PMID 23019345)
- PRKAA2 protein affects the reaction [[Air Pollutants results in increased abundance of Particulate Matter] which results in increased expression of IL6 mRNA] (PMID 29753072)
- sodium bisulfide inhibits the reaction [[Air Pollutants results in increased abundance of Ozone] which results in increased expression of IL6 protein] (PMID 25010831)
- TLR3 protein affects the reaction [[Air Pollutants results in increased abundance of Particulate Matter] which results in increased expression of IL6 mRNA] (PMID 35247710)
- TNFRSF1A affects the reaction [[Air Pollutants results in increased abundance of Ozone] which affects the expression of IL6 protein] (PMID 22066571)
- [Air Pollutants results in increased abundance of Particulate Matter] which results in decreased expression of IL6RA mRNA (PMID 36008994)
- [Air Pollutants results in increased abundance of [Ozone co-treated with Soot]] which results in decreased expression of IL7R mRNA (PMID 34911549)
- [Air Pollutants results in increased abundance of Particulate Matter] which results in increased expression of IMMP1L mRNA (PMID 32579111)
- [Air Pollutants results in increased abundance of [Ozone co-treated with Soot]] which results in increased expression of IMPA2 mRNA (PMID 34911549)
- [Air Pollutants results in increased abundance of Particulate Matter] which results in decreased expression of IMPA2 mRNA (PMID 36008994)
- [Air Pollutants results in increased abundance of [Ozone co-treated with Soot]] which results in decreased expression of IMPACT mRNA (PMID 34911549)
- [Air Pollutants results in increased abundance of [Ozone co-treated with Soot]] which results in decreased expression of IMPDH1 mRNA (PMID 34911549)
- [Air Pollutants results in increased abundance of Ozone] which results in decreased expression of IMPDH1 mRNA (PMID 34911549)
- [Air Pollutants results in increased abundance of Particulate Matter] which results in increased expression of IMPDH1 mRNA (PMID 32579111)
- [Air Pollutants results in increased abundance of [Ozone co-treated with Soot]] which results in decreased expression of INAFM1 mRNA (PMID 34911549)
- [Air Pollutants results in increased abundance of Ozone] which results in decreased expression of INAFM1 mRNA (PMID 34911549)
- [Air Pollutants results in increased abundance of Particulate Matter] which affects the expression of INAFM2 mRNA (PMID 32636363)
- [Air Pollutants results in increased abundance of [Ozone co-treated with Soot]] which results in increased expression of INAVA mRNA (PMID 34911549)
- [Air Pollutants results in increased abundance of Ozone] which results in increased expression of INAVA mRNA (PMID 34911549)
- [Air Pollutants results in increased abundance of [Ozone co-treated with Soot]] which results in increased expression of INCENP mRNA (PMID 34911549)
- [Air Pollutants results in increased abundance of Ozone] which results in increased expression of INCENP mRNA (PMID 34911549)
- [Air Pollutants results in increased abundance of Particulate Matter] which results in increased expression of INCENP mRNA (PMID 32579111)
- [Air Pollutants results in increased abundance of Ozone] which results in increased expression of INF2 mRNA (PMID 34911549)
- [Air Pollutants results in increased abundance of Particulate Matter] which results in increased expression of INHA mRNA (PMID 32579111)
- [Air Pollutants results in increased abundance of [Ozone co-treated with Soot]] which results in increased expression of INHBA mRNA (PMID 34911549)
- [Air Pollutants results in increased abundance of Particulate Matter] which results in increased expression of INHBB mRNA (PMID 30682754)
- [Air Pollutants results in increased abundance of [Ozone co-treated with Soot]] which results in decreased expression of INKA1 mRNA (PMID 34911549)
- [Air Pollutants results in increased abundance of [Ozone co-treated with Soot]] which results in decreased expression of INMT mRNA (PMID 34911549)
- [Air Pollutants results in increased abundance of Ozone] which results in decreased expression of INMT mRNA (PMID 34911549)
- [Air Pollutants results in increased abundance of [Ozone co-treated with Soot]] which results in increased expression of INO80B mRNA (PMID 34911549)
- [Air Pollutants results in increased abundance of [Ozone co-treated with Soot]] which results in decreased expression of INPP4A mRNA (PMID 34911549)
- [Air Pollutants results in increased abundance of Particulate Matter] which results in increased expression of INPP4A mRNA (PMID 32579111)
- [Air Pollutants results in increased abundance of [Ozone co-treated with Soot]] which results in decreased expression of INPP5A mRNA (PMID 34911549)
- [Air Pollutants results in increased abundance of [Ozone co-treated with Soot]] which results in decreased expression of INPP5D mRNA (PMID 34911549)
- [Air Pollutants results in increased abundance of Particulate Matter] which results in increased expression of INPP5E mRNA (PMID 32579111)
- [Air Pollutants results in increased abundance of Particulate Matter] which results in increased expression of INPP5J mRNA (PMID 32579111)
- [Air Pollutants results in increased abundance of [Ozone co-treated with Soot]] which results in decreased expression of INPP5K mRNA (PMID 34911549)
- [Air Pollutants results in increased abundance of Particulate Matter] which results in increased expression of INPPL1 mRNA (PMID 32579111)
- [Air Pollutants results in increased abundance of Particulate Matter] which affects the susceptibility to INS1 protein (PMID 32780721)
- [Air Pollutants results in increased abundance of Particulate Matter] which results in increased expression of INS1 protein (PMID 33241196)
- [Air Pollutants results in increased abundance of Ozone] which results in decreased expression of INSC mRNA (PMID 27106289)
- [Air Pollutants results in increased abundance of Particulate Matter] which results in increased expression of INSC mRNA (PMID 32579111)
- [Air Pollutants results in increased abundance of Particulate Matter] which results in decreased expression of INSIG1 mRNA (PMID 32780721)
- [Air Pollutants results in increased abundance of Particulate Matter] which affects the expression of INSYN2B mRNA (PMID 32636363)
- [Air Pollutants results in increased abundance of Particulate Matter] which results in increased expression of INTS1 mRNA (PMID 32579111)
- [Air Pollutants results in increased abundance of [Ozone co-treated with Soot]] which results in increased expression of INTS2 mRNA (PMID 34911549)
- [Air Pollutants results in increased abundance of Ozone] which results in decreased expression of INTS6 mRNA (PMID 27106289)
- [Air Pollutants results in increased abundance of Particulate Matter] which results in increased expression of INTS9 mRNA (PMID 32579111)
- [Air Pollutants results in increased abundance of [Ozone co-treated with Soot]] which results in decreased expression of IP6K1 mRNA (PMID 34911549)
- [Air Pollutants results in increased abundance of Particulate Matter] which results in decreased expression of IP6K1 mRNA (PMID 29883952)
- [Air Pollutants results in increased abundance of [Ozone co-treated with Soot]] which results in decreased expression of IP6K3 mRNA (PMID 34911549)
- [Air Pollutants results in increased abundance of [Ozone co-treated with Soot]] which results in decreased expression of IPCEF1 mRNA (PMID 34911549)
- [Air Pollutants results in increased abundance of Particulate Matter] which results in increased expression of IPO13 mRNA (PMID 32579111)
- [Air Pollutants results in increased abundance of [Ozone co-treated with Soot]] which results in increased expression of IPO4 mRNA (PMID 34911549)
- [Air Pollutants results in increased abundance of Particulate Matter] which results in increased expression of IQCB1 mRNA (PMID 32579111)
- [Air Pollutants results in increased abundance of Particulate Matter] which results in increased expression of IQCE mRNA (PMID 32579111)
- [Air Pollutants results in increased abundance of Ozone] which results in increased expression of IQCF3 mRNA (PMID 27106289)
- [Air Pollutants results in increased abundance of [Ozone co-treated with Soot]] which results in increased expression of IQCH mRNA (PMID 34911549)
- [Air Pollutants results in increased abundance of Ozone] which results in decreased expression of IQCH mRNA (PMID 27106289)
- [Air Pollutants results in increased abundance of [Ozone co-treated with Soot]] which results in increased expression of IQCK mRNA (PMID 34911549)
- [Air Pollutants results in increased abundance of Particulate Matter] which results in increased expression of IQGAP1 mRNA (PMID 32579111)
- [Air Pollutants results in increased abundance of [Ozone co-treated with Soot]] which results in increased expression of IQGAP2 mRNA (PMID 34911549)
- [Air Pollutants results in increased abundance of [Ozone co-treated with Soot]] which results in increased expression of IQGAP3 mRNA (PMID 34911549)
- [Air Pollutants results in increased abundance of Ozone] which results in increased expression of IQGAP3 mRNA (PMID 27106289, 34911549)
- [Air Pollutants results in increased abundance of Particulate Matter] which results in decreased expression of IQGAP3 mRNA (PMID 36008994)
- [Air Pollutants results in increased abundance of Particulate Matter] which results in increased expression of IQSEC1 mRNA (PMID 32579111)
- [Air Pollutants results in increased abundance of [Ozone co-treated with Soot]] which results in decreased expression of IQSEC2 mRNA (PMID 34911549)
- [Air Pollutants results in increased abundance of Particulate Matter] which results in increased expression of IQSEC2 mRNA (PMID 32579111)
- [Air Pollutants results in increased abundance of [Ozone co-treated with Soot]] which results in increased expression of IQUB mRNA (PMID 34911549)
- [Air Pollutants results in increased abundance of [Ozone co-treated with Soot]] which results in decreased expression of IRAG2 mRNA (PMID 34911549)
- [Air Pollutants results in increased abundance of Ozone] which results in decreased expression of IRAG2 mRNA (PMID 34911549)
- [Air Pollutants results in increased abundance of [Ozone co-treated with Soot]] which results in increased expression of IRAK1BP1 mRNA (PMID 34911549)
- [Air Pollutants results in increased abundance of Particulate Matter] which results in increased expression of IRAK2 mRNA (PMID 20932730, 36008994)
- [Air Pollutants results in increased abundance of Particulate Matter] which results in increased expression of IRF1 mRNA (PMID 36008994)
- [Air Pollutants results in increased abundance of [Ozone co-treated with Soot]] which results in decreased expression of IRF2 mRNA (PMID 34911549)
- [Air Pollutants results in increased abundance of [Ozone co-treated with Soot]] which results in decreased expression of IRF2BP2 mRNA (PMID 34911549)
- [Air Pollutants results in increased abundance of Ozone] which results in decreased expression of IRF2BP2 mRNA (PMID 34911549)
- [Air Pollutants results in increased abundance of [Ozone co-treated with Soot]] which results in decreased expression of IRF4 mRNA (PMID 34911549)
- [MBL1 co-treated with MBL2] promotes the reaction [[Air Pollutants results in increased abundance of Ozone] which results in increased expression of IRF4 mRNA] (PMID 27106289)
- [Air Pollutants results in increased abundance of Ozone] which results in decreased expression of IRF5 mRNA (PMID 34911549)
- [Air Pollutants results in increased abundance of Ozone] which results in decreased expression of IRF7 mRNA (PMID 34911549)
- [Air Pollutants results in increased abundance of [Ozone co-treated with Soot]] which results in decreased expression of IRF8 mRNA (PMID 34911549)
- [Air Pollutants results in increased abundance of Particulate Matter] which results in increased expression of IRGM1 mRNA (PMID 36008994)
- [Air Pollutants results in increased abundance of [Ozone co-treated with Soot]] which results in decreased expression of IRGM2 mRNA (PMID 34911549)
- [Air Pollutants results in increased abundance of Particulate Matter] which results in increased expression of IRGM2 mRNA (PMID 36008994)
- [Air Pollutants results in increased abundance of Ozone] which results in increased expression of IRGQ mRNA (PMID 27106289)
- [Air Pollutants results in increased abundance of Particulate Matter] which results in increased expression of IRGQ mRNA (PMID 32579111)
- [Air Pollutants results in increased abundance of Particulate Matter] which results in decreased expression of IRS2 mRNA (PMID 36008994)
- [Air Pollutants results in increased abundance of Particulate Matter] which results in increased expression of IRS2 mRNA (PMID 34327871)
- [Air Pollutants results in increased abundance of Particulate Matter] which results in increased expression of IRX3OS mRNA (PMID 29883952)
- [Air Pollutants results in increased abundance of [Ozone co-treated with Soot]] which results in increased expression of ISCA2 mRNA (PMID 34911549)
- [Air Pollutants results in increased abundance of Ozone] which results in decreased expression of ISG15 mRNA (PMID 34911549)
- [Air Pollutants results in increased abundance of Particulate Matter] which results in increased expression of ISG15 mRNA (PMID 36008994)
- [Air Pollutants results in increased abundance of Ozone] which results in decreased expression of ISG20 mRNA (PMID 34911549)
- [Air Pollutants results in increased abundance of Particulate Matter] which results in increased expression of ISG20 mRNA (PMID 36008994)
- [Air Pollutants results in increased abundance of Particulate Matter] which results in decreased expression of ISL1 mRNA (PMID 39180775)
- [Air Pollutants results in increased abundance of Particulate Matter] which results in decreased expression of ISLR2 mRNA (PMID 29883952)
- [Air Pollutants results in increased abundance of Particulate Matter] which results in increased expression of ISLR2 mRNA (PMID 32579111)
- [Air Pollutants results in increased abundance of [Ozone co-treated with Soot]] which results in decreased expression of ISM1 mRNA (PMID 34911549)
- [Air Pollutants results in increased abundance of [Ozone co-treated with Soot]] which results in increased expression of ISOC2B mRNA (PMID 34911549)
- [Air Pollutants results in increased abundance of Particulate Matter] which results in increased expression of ISPD mRNA (PMID 29883952)
- [Air Pollutants results in increased abundance of [Ozone co-treated with Soot]] which results in increased expression of ISYNA1 mRNA (PMID 34911549)
- [Air Pollutants results in increased abundance of Ozone] which results in increased expression of ISYNA1 mRNA (PMID 34911549)
- [Air Pollutants results in increased abundance of Particulate Matter] which results in decreased expression of ISYNA1 mRNA (PMID 29883952)
- [Air Pollutants results in increased abundance of Particulate Matter] which results in increased expression of ITFG1 mRNA (PMID 32579111)
- [Air Pollutants results in increased abundance of [Ozone co-treated with Soot]] which results in decreased expression of ITGA1 mRNA (PMID 34911549)
- [Air Pollutants results in increased abundance of Ozone] which results in decreased expression of ITGA1 mRNA (PMID 34911549)
- [Air Pollutants results in increased abundance of Soot] which results in increased expression of ITGA2B mRNA (PMID 34911549)
- [Air Pollutants results in increased abundance of Particulate Matter] which results in increased expression of ITGA3 mRNA (PMID 34356074)
- [Air Pollutants results in increased abundance of [Ozone co-treated with Soot]] which results in decreased expression of ITGA4 mRNA (PMID 34911549)
- [Air Pollutants results in increased abundance of Ozone] which results in decreased expression of ITGA4 mRNA (PMID 27106289)
- [Air Pollutants results in increased abundance of Particulate Matter] which results in increased expression of ITGA5 mRNA (PMID 36008994)
- [Air Pollutants results in increased abundance of Ozone] which results in decreased expression of ITGA6 mRNA (PMID 27106289)
- [Air Pollutants results in increased abundance of Ozone] which results in increased expression of ITGA7 mRNA (PMID 34911549)
- [Air Pollutants results in increased abundance of Particulate Matter] which results in increased expression of ITGA7 mRNA (PMID 34356074)
- [Air Pollutants results in increased abundance of [Ozone co-treated with Soot]] which results in decreased expression of ITGA8 mRNA (PMID 34911549)
- [Air Pollutants results in increased abundance of Particulate Matter] which affects the expression of ITGAD mRNA (PMID 32636363)
- [Air Pollutants results in increased abundance of [Ozone co-treated with Soot]] which results in decreased expression of ITGAL mRNA (PMID 34911549)
- [Air Pollutants results in increased abundance of Particulate Matter] which results in increased expression of ITGAL mRNA (PMID 36008994)
- [Air Pollutants results in increased abundance of Soot] which results in increased expression of ITGAL mRNA (PMID 34911549)
- [Air Pollutants results in increased abundance of [Ozone co-treated with Soot]] which results in decreased expression of ITGAM mRNA (PMID 34911549)
- [Air Pollutants results in increased abundance of Soot] which results in increased expression of ITGAM mRNA (PMID 34911549)
- [Air Pollutants results in increased abundance of Ozone] which results in increased expression of ITGAX mRNA (PMID 34911549)
- [Air Pollutants results in increased abundance of Soot] which results in increased expression of ITGAX mRNA (PMID 34911549)
- [Air Pollutants results in increased abundance of [Ozone co-treated with Soot]] which results in increased expression of ITGB2 mRNA (PMID 34911549)
- [Air Pollutants results in increased abundance of Ozone] which results in increased expression of ITGB2 mRNA (PMID 34911549)
- [Air Pollutants results in increased abundance of Soot] which results in increased expression of ITGB2 mRNA (PMID 34911549)
- [Air Pollutants results in increased abundance of [Ozone co-treated with Soot]] which results in decreased expression of ITGB5 mRNA (PMID 34911549)
- [Air Pollutants results in increased abundance of [Ozone co-treated with Soot]] which results in increased expression of ITGB6 mRNA (PMID 34911549)
- [Air Pollutants results in increased abundance of Ozone] which results in increased expression of ITGB6 mRNA (PMID 34911549)
- [Air Pollutants results in increased abundance of [Ozone co-treated with Soot]] which results in decreased expression of ITGB7 mRNA (PMID 34911549)
- [Air Pollutants results in increased abundance of Ozone] which results in decreased expression of ITGB7 mRNA (PMID 34911549)
- [Air Pollutants results in increased abundance of [Ozone co-treated with Soot]] which results in increased expression of ITIH2 mRNA (PMID 34911549)
- [Air Pollutants results in increased abundance of Ozone] which results in increased expression of ITIH2 mRNA (PMID 34911549)
- [Air Pollutants results in increased abundance of [Ozone co-treated with Soot]] which results in increased expression of ITIH4 mRNA (PMID 34911549)
- [Air Pollutants results in increased abundance of Ozone] which results in increased expression of ITIH4 mRNA (PMID 34911549)
- [Air Pollutants results in increased abundance of [Ozone co-treated with Soot]] which results in decreased expression of ITIH5 mRNA (PMID 34911549)
- [Air Pollutants results in increased abundance of Ozone] which results in decreased expression of ITIH5 mRNA (PMID 34911549)
- [Air Pollutants results in increased abundance of [Ozone co-treated with Soot]] which results in decreased expression of ITK mRNA (PMID 34911549)
- [Air Pollutants results in increased abundance of Ozone] which results in decreased expression of ITK mRNA (PMID 34911549)
- [Air Pollutants results in increased abundance of Ozone] which results in increased expression of ITM2A mRNA (PMID 34911549)
- [Air Pollutants results in increased abundance of Particulate Matter] which results in decreased expression of ITM2A mRNA (PMID 29883952)
- [Air Pollutants results in increased abundance of Ozone] which results in decreased expression of ITM2B mRNA (PMID 34911549)
- [Air Pollutants results in increased abundance of [Ozone co-treated with Soot]] which results in decreased expression of ITPKB mRNA (PMID 34911549)
- [Air Pollutants results in increased abundance of [Ozone co-treated with Soot]] which results in decreased expression of ITPR2 mRNA (PMID 34911549)
- [Air Pollutants results in increased abundance of Ozone] which results in decreased expression of ITPR2 mRNA (PMID 34911549)
- [Air Pollutants results in increased abundance of Particulate Matter] which results in increased expression of ITPR3 mRNA (PMID 32579111)
